Text mining of the figure suggests these Homo sapiens genes: BCAM, EPOR, JAK2, TIRAP, MYD88, TRAF6, PRMT5, ATF2

Caption: Main non-canonical signaling pathways activated by JAK2V617F in Ph-negative MPNs. In PV patients, JAK2V617F (depicted in red) activates the adhesion receptor Lu/BCAM through the RAP1-AKT signaling pathway, making their erythrocytes more adhesive. JAK2V617F has also been described to promote aberrant signaling in the nucleus, where it prevents the binding of heterochromatin protein 1 alpha (HP1α) and inhibits the methylation of histones via protein arginine methyltransferase 5 (PRMT5) impairment. MPN patients with JAK2V617F also seem to be insensitive to the anti-inflammatory cytokine IL-10, increasing TNF-α production through Toll-Like Receptor (TLR) signaling.
Paper: A Broad Overview of Signaling in Ph-Negative Classic Myeloproliferative Neoplasms. Ana Guijarro-Hernández, et al. Cancers (Basel). 2021 Mar;13(5):984. PMC7956519, F2
Pathway figure: Main non-canonical signaling pathways activated by JAK2V617F in Ph-negative MPNs
